7-(3-(3-hydroxy-4-(4'-iodophenoxy)-1-butenyl)-7-oxabicyclo(2.2.1)heptan-2-yl)-5-heptenoic acid
Homo sapiens, Comparative Toxicogenomics Database, MeSH C061750

Interactions in context:
- 7-(3-(3-hydroxy-4-(4'-iodophenoxy)-1-butenyl)-7-oxabicyclo(2.2.1)heptan-2-yl)-5-heptenoic acid binds to and results in increased activity of TBXA2R protein (PMID 18158556, 30102254)
- Endocannabinoids inhibits the reaction [7-(3-(3-hydroxy-4-(4'-iodophenoxy)-1-butenyl)-7-oxabicyclo(2.2.1)heptan-2-yl)-5-heptenoic acid binds to and results in increased activity of TBXA2R protein] (PMID 30102254)
